Organism: Homo sapiens

Receptors in cell-cell communication lists:
ITGA5 (Integrin alpha-5): listed by LRdb, NicheNet v1, Ramilowski 2015, Raredon 2019, iTALK; literature supported; Matrix (assorted); PMID 9446626
ITGB2 (Integrin beta-2): listed by LRdb, NicheNet v1, Ramilowski 2015, Raredon 2019, iTALK; literature supported; Matrix (assorted); PMID 12036876
ITGB3 (Integrin beta-3): listed by LRdb, NicheNet v1, Ramilowski 2015, Raredon 2019, iTALK; literature supported; Matrix (assorted); PMID 9446626
ITGAM (Integrin alpha-M): listed by LRdb, NicheNet v1, Ramilowski 2015, iTALK; literature supported; PMID 12036876
ITGAV (Integrin alpha-V): listed by LRdb, NicheNet v1, Ramilowski 2015, iTALK; literature supported; predicted; PMID 10821835
ITGB5 (Integrin beta-5): listed by LRdb, NicheNet v1, Ramilowski 2015, iTALK; literature supported; predicted; PMID 11287419
CAV1 (Caveolin-1): listed by LRdb, Ramilowski 2015, iTALK; putative
PLXNA3 (Plexin-A3): listed by NicheNet v1; predicted

Ligand: CYR61